A lipid-related gene of Arabidopsis thaliana (LIPID MAPS Proteome Database).

EC Number: 6.3.4.-
Summary: Encodes holocarboxylase synthase.
Catalytic Activity: ATP + biotin + apo-[3-methylcrotonoyl- CoA:carbon-dioxide ligase (ADP-forming)] = AMP + diphosphate + [3- methylcrotonoyl-CoA:carbon-dioxide ligase (ADP-forming)].
Catalytic Activity: ATP + biotin + apo-[acetyl-CoA:carbon-dioxide ligase (ADP-forming)] = AMP + diphosphate + [acetyl-CoA:carbon- dioxide ligase (ADP-forming)].
Disruption Phenotype: Embryonic lethality when homozygous due to aborted ovules that had not been fertilized. {ECO:0000269 PubMed:18156294}.
Function: Plays a major role in biotin-dependent carboxylase biotinylation. Catalyzes the addition of biotin to the biotin carboxyl carrier protein (BCCP) subunit of acetyl-CoA carboxylase and can also biotinylate methylcrotonyl-CoA carboxylase. Is responsible for most, if not all, biotin--protein ligase activity in Arabidopsis. Is essential for plant viability and required for ovule development. {ECO:0000269 PubMed:18156294, ECO:0000269 PubMed:9173880, ECO:0000269 PubMed:9874227}.
Similarity: Belongs to the biotin--protein ligase family. {ECO:0000305}.
Similarity: Contains 1 BPL/LPL catalytic domain. {ECO:0000255 PROSITE-ProRule:PRU01067}.
Subcellular Location: Isoform HCS-ATG1: Plastid, chloroplast.
Subcellular Location: Isoform HCS-ATG2: Cytoplasm, cytosol.
Tissue Specificity: Expressed in roots, leaves, stems, flowers, siliques and seeds. {ECO:0000269 PubMed:11784724, ECO:0000269 PubMed:18156294}.
BioCyc pathways: biotin-carboxyl carrier protein assembly
Reactome pathways: Biotin transport and metabolism; Defective BTD causes biotidinase deficiency; Metabolism of water-soluble vitamins and cofactors
GO function: ATP binding (IEA); biotin-[acetyl-CoA-carboxylase] ligase activity (IDA); biotin-[methylcrotonoyl-CoA-carboxylase] ligase activity (IDA)
GO process: biotin carboxyl carrier protein biosynthetic process (IDA); cellular protein modification process (IEA)
GO component: chloroplast (IDA); cytosol (IDA); plastid (IDA)
Domains: Biotin protein ligase, C-terminal; Biotin--acetyl-CoA-carboxylase ligase; Biotin/lipoate A/B protein ligase

The entry described above is HCS1, holocarboxylase synthase 1 (Arabidopsis thaliana).